phenylbutazone
Type: synthetic organic, approved drug

Targets:
1. COX-1 [PTGS1] (inhibitor, inhibition; pIC50 5.5; human)
2. COX-2 [PTGS2] (inhibitor, inhibition; pIC50 3.5; human; PMID 7562922)
3. TAS2R2 [TAS2R2] (agonist; human; PMID 36929150)